Drug: Enviradene (USAN)
KEGG drug D04010

## Properties
- Formula: C19H21N3O2S
- Exact mass: 355.1354
- Mol weight: 355.46

## Efficacy
- Antiviral

## Cross-references
- CAS: 80883-55-2
- PubChem: 47205985
- LigandBox: D04010
- NIKKAJI: J23.587C
